proline degradation

Organism: Escherichia coli K-12 MG1655
Source: EcoCyc 27.1

Identifier: PROUT-PWY-I
Synonyms: proline utilization
Pathway class: Proline Degradation
Linked pathways: L-glutamate -> L-glutamate degradation II; L-proline -> osmolyte:H+ symporter ProP -> glycine betaine ABC transporter -> proline:Na+ symporter
Evidence: experimental
References: PMID 14224841

Summary:
Proline can serve as a total source of carbon and energy or of nitrogen for E. coli. In the two steps (both of which are catalyzed by the product of putA) shown here, proline is converted to L-glutamate, which is further degraded to α-ketoglutarate, an intermediate of the TCA cycle. Curiously, L-glutamate, the obligate intermediate of the proline degradation pathway, cannot itself serve as a total source of carbon and energy for E. coli, because glutamate transport supplies exogenous glutamate at an inadequate rate. 

Sometimes the proline degradation pathway is shown in three steps, with glutamate-5-semialdehyde as an intermediate between pyrroline-5-carboxylate and glutamate. The conversion of pyrroline-5-carboxylate to glutamate-5-semialdehyde is thought to occur spontaneously, although the putA product might stimulate the reaction. 

In addition to its being a building block of proteins, proline acts as an osmotic protectant. Consistent with this latter role, high osmolarity inhibits proline degradation. 

Review: Reitzer, L., EcoSal Module 3.4.7

Reaction steps:
1. an ubiquinone + L-proline [in] => an ubiquinol + H+ [in] + (S)-1-pyrroline-5-carboxylate [in] (EC 1.5.5.2; RXN0-7008; location: inner membrane (sensu Gram-negative Bacteria))
   enzyme: proline dehydrogenase, encoded by putA (b1014); cofactors: FAD; inhibited by amobarbital, pyruvate (competitive), (S)-lactate (competitive), L-tetrahydro-2-furoic acid (competitive), N-propargylglycine, azetidine-2-carboxylate (competitive), (R)-lactate (competitive); Km an ubiquinone 112 µM, L-proline 42000 µM, L-proline 2700 µM; kcat L-proline 5.2 /s; evidence: experimental, PMID 355248, 7016835, 6305659, 6321477, 1618807, 19994913, 22040654, 22148640, 23713611, 28558236. Note: Hydroxy-L-proline is utilized at 3% of the rate of L-proline [PMID 355248].  Inhibition by cyanide of the activity measured in association with membranes suggests that electrons are transferred from FADH2 to a cyanide-sensitive terminal oxidase [PMID 6305659].  The highest catalytic efficiency has been observed with menadione and CoQ2 as the electron acceptor. The Km for proline is lowest with membrane vesicles as electron acceptor, at 1.5 mM [PMID 22040654].
2. H+ + H2O + (S)-1-pyrroline-5-carboxylate <=> L-glutamate-5-semialdehyde (SPONTPRO-RXN; spontaneous)
3. L-glutamate-5-semialdehyde + H2O + NAD+ => L-glutamate + NADH + 2 H+ (EC 1.2.1.88; RXN-14116)
   enzyme: L-glutamate γ-semialdehyde dehydrogenase, encoded by putA (b1014); Km NAD+ 22 µM; kcat NAD+ 5.16 /s; evidence: experimental, PMID 1618807, 24352662

Genes (1): putA
